Pathway figure: Mammalian target of rapamycin (mTOR) pathway
Paper: Role of Autophagy and Apoptosis in Non-Small-Cell Lung Cancer. Guangbo Liu, et al. Int J Mol Sci. 2017 Feb;18(2):367. PMC5343902, Figure 2
Possible Homo sapiens genes, matched automatically to the figure's text: EGF, EGFR, GRB2, PTEN, PDK1, TSC2, TSC1, RHEB, ULK1

Caption: Overview of mammalian target of rapamycin (mTOR) pathway. The crosstalk of different pathways including (PI3K)/ (PI3K/AKT)/mTOR (phosphoinositide-3-kinase-protein/kinase B/mTOR), LKB1/AMPK/mTOR (serine/threonine kinase 11/ AMP-activated protein kinase/mTOR) and Raf/MEK/mTOR (rapidly accelerated fibrosarcoma/ mitogen-activated protein kinase kinase/mTOR) and their regulation of autophagy. Aberrant genes associated with NSCLC are marked in white. Hexagons and ovals are representative of lipids and proteins, respectively. Arrows indicate stimulation and T-bars indicate inhibition. PtdIns(3,4,5)P3 (PIP3) can activate AKT directly or recruit 3-phosphoinositide-dependent protein kinase-1 (PDK1) to phosphorylate AKT.
